CTNNA1 (catenin (cadherin-associated protein), alpha 1, 102kDa)
Signalling relations curated in SPIKE. Organism: Homo sapiens.

Member of: CTNNAs (family)
Interacts with: JUP (IP) [PMID 16189514]; CDH1 (Y2H) [PMID 11226248, 17145710]; CDH2 [PMID 12604612]; EGFR (Y2H) [PMID 17145710]; OBI1 (Y2H) [PMID 20936779]; CTNNB1 (IP) [PMID 12640114]; PSEN1 (IP) [PMID 16189514]; APC (Y2H) [PMID 20936779]; VCL (IP) [PMID 16189514]; CDH10 [PMID 10861224]; ZGPAT (Y2H) [PMID 20936779]; CDH5 [PMID 17057644]; ACTN1 (IP) [PMID 16713569]; PARD3 (IP) [PMID 17057644]